Subunit: SLC30A2
Organism: Homo sapiens

Complexes listed under this subunit:
- ZNT2 proton-coupled zinc antiporter homodimer: SLC30A2 x2 [ComplexPortal; PMID 25808614, 33485965, 14755292, 25657003]
- ZNT2-ZNT10 proton-coupled zinc antiporter complex: SLC30A10, SLC30A2 [ComplexPortal; PMID 25808614, 33485965, 14755292, 26728129]